fructan beta-(2,1)-fructosidase
KEGG ortholog K20848
EC: 3.2.1.153

## Functional classification
- KEGG Orthology (KO) > Not Included in Pathway or Brite > Unclassified: metabolism > Enzymes with EC numbers
- Enzymes > 3. Hydrolases > 3.2  Glycosylases > 3.2.1  Glycosidases, i.e. enzymes that hydrolyse O- and S-glycosyl compounds > 3.2.1.153  fructan beta-(2,1)-fructosidase

## Genes in model organisms
- Oryza sativa japonica (Japanese rice): CIN4

## Cross-references
- COG: COG1621
- GO: 0033948
- CAZy: GH32

## References
- Van Den Ende W et al. Fructan 1-exohydrolases. beta-(2,1)-trimmers during graminan biosynthesis in stems of wheat? Purification, characterization, mass mapping, and cloning of two fructan 1-exohydrolase isoforms. Plant Physiol 131:621-31 (2003) doi:10.1104/pp.015305
